Curated chemical-gene interactions, Comparative Toxicogenomics Database (part 19 of 21)
Organism: Homo sapiens

- [manganese chloride results in increased abundance of the compound] which results in decreased expression of TP53BP1 mRNA (PMID 39836092)
- [manganese chloride results in increased abundance of the compound] which results in decreased expression of TPCN2 mRNA (PMID 39836092)
- [[sodium arsenite results in increased abundance of Arsenic] co-treated with [manganese chloride results in increased abundance of the compound]] results in decreased expression of TPCN2 mRNA (PMID 39836092)
- [[sodium arsenite results in increased abundance of Arsenic] co-treated with [manganese chloride results in increased abundance of the compound]] results in increased expression of TPD52 mRNA (PMID 39836092)
- [[sodium arsenite results in increased abundance of Arsenic] co-treated with [manganese chloride results in increased abundance of the compound]] results in increased expression of TPMT mRNA (PMID 39836092)
- [[sodium arsenite results in increased abundance of Arsenic] co-treated with [manganese chloride results in increased abundance of the compound]] results in increased expression of TPP2 mRNA (PMID 39836092)
- [[sodium arsenite results in increased abundance of Arsenic] co-treated with [manganese chloride results in increased abundance of the compound]] results in increased expression of TPRKB mRNA (PMID 39836092)
- [[sodium arsenite results in increased abundance of Arsenic] co-treated with [manganese chloride results in increased abundance of the compound]] results in decreased expression of TRABD2A mRNA (PMID 39836092)
- [manganese chloride results in increased abundance of the compound] which results in increased expression of TRAF3IP1 mRNA (PMID 39836092)
- [[sodium arsenite results in increased abundance of Arsenic] co-treated with [manganese chloride results in increased abundance of the compound]] results in increased expression of TRAFD1 mRNA (PMID 39836092)
- [manganese chloride results in increased abundance of the compound] which results in increased expression of TRAK1 mRNA (PMID 39836092)
- [manganese chloride results in increased abundance of the compound] which results in decreased expression of TRAPPC11 mRNA (PMID 39836092)
- [[sodium arsenite results in increased abundance of Arsenic] co-treated with [manganese chloride results in increased abundance of the compound]] results in decreased expression of TRAPPC11 mRNA (PMID 39836092)
- [manganese chloride results in increased abundance of the compound] which results in decreased expression of TRAPPC4 mRNA (PMID 39836092)
- [manganese chloride results in increased abundance of the compound] which results in decreased expression of TRERF1 mRNA (PMID 39836092)
- [[sodium arsenite results in increased abundance of Arsenic] co-treated with [manganese chloride results in increased abundance of the compound]] results in decreased expression of TRERF1 mRNA (PMID 39836092)
- [[sodium arsenite results in increased abundance of Arsenic] co-treated with [manganese chloride results in increased abundance of the compound]] results in increased expression of TRIB3 mRNA (PMID 39836092)
- [manganese chloride results in increased abundance of the compound] which results in increased expression of TRIM14 mRNA (PMID 39836092)
- [[sodium arsenite results in increased abundance of Arsenic] co-treated with [manganese chloride results in increased abundance of the compound]] results in increased expression of TRIM14 mRNA (PMID 39836092)
- [[sodium arsenite results in increased abundance of Arsenic] co-treated with [manganese chloride results in increased abundance of the compound]] results in increased expression of TRIM16 mRNA (PMID 39836092)
- [[sodium arsenite results in increased abundance of Arsenic] co-treated with [manganese chloride results in increased abundance of the compound]] results in increased expression of TRIM16L mRNA (PMID 39836092)
- [manganese chloride results in increased abundance of the compound] which results in decreased expression of TRIM37 mRNA (PMID 39836092)
- [[sodium arsenite results in increased abundance of Arsenic] co-treated with [manganese chloride results in increased abundance of the compound]] results in decreased expression of TRIM41 mRNA (PMID 39836092)
- [manganese chloride results in increased abundance of the compound] which results in increased expression of TRIM5 mRNA (PMID 39836092)
- [[sodium arsenite results in increased abundance of Arsenic] co-treated with [manganese chloride results in increased abundance of the compound]] results in increased expression of TRIM56 mRNA (PMID 39836092)
- [[sodium arsenite results in increased abundance of Arsenic] co-treated with [manganese chloride results in increased abundance of the compound]] results in decreased expression of TRIM6 mRNA (PMID 39836092)
- [manganese chloride results in increased abundance of the compound] which results in decreased expression of TRIP12 mRNA (PMID 39836092)
- [[sodium arsenite results in increased abundance of Arsenic] co-treated with [manganese chloride results in increased abundance of the compound]] results in decreased expression of TRIP12 mRNA (PMID 39836092)
- [[sodium arsenite results in increased abundance of Arsenic] co-treated with [manganese chloride results in increased abundance of the compound]] results in increased expression of TRMT1 mRNA (PMID 39836092)
- [[sodium arsenite results in increased abundance of Arsenic] co-treated with [manganese chloride results in increased abundance of the compound]] results in increased expression of TRMT10A mRNA (PMID 39836092)
- [manganese chloride results in increased abundance of the compound] which results in increased expression of TRMT10C mRNA (PMID 39836092)
- [[sodium arsenite results in increased abundance of Arsenic] co-treated with [manganese chloride results in increased abundance of the compound]] results in increased expression of TRMT10C mRNA (PMID 39836092)
- [manganese chloride results in increased abundance of the compound] which results in increased expression of TRMT61B mRNA (PMID 39836092)
- [[sodium arsenite results in increased abundance of Arsenic] co-treated with [manganese chloride results in increased abundance of the compound]] results in decreased expression of TRMU mRNA (PMID 39836092)
- [[sodium arsenite results in increased abundance of Arsenic] co-treated with [manganese chloride results in increased abundance of the compound]] results in increased expression of TRMU mRNA (PMID 39836092)
- [[sodium arsenite results in increased abundance of Arsenic] co-treated with [manganese chloride results in increased abundance of the compound]] results in decreased expression of TRNAU1AP mRNA (PMID 39836092)
- [manganese chloride results in increased abundance of the compound] which results in increased expression of TRNT1 mRNA (PMID 39836092)
- [[sodium arsenite results in increased abundance of Arsenic] co-treated with [manganese chloride results in increased abundance of the compound]] results in increased expression of TRO mRNA (PMID 39836092)
- [[sodium arsenite results in increased abundance of Arsenic] co-treated with [manganese chloride results in increased abundance of the compound]] results in increased expression of TRPT1 mRNA (PMID 39836092)
- TRPV6 protein results in increased uptake of the compound (PMID 21146870)
- [manganese chloride results in increased abundance of the compound] which results in decreased expression of TRRAP mRNA (PMID 39836092)
- [manganese chloride results in increased abundance of the compound] which results in increased expression of TRUB1 mRNA (PMID 39836092)
- [[sodium arsenite results in increased abundance of Arsenic] co-treated with [manganese chloride results in increased abundance of the compound]] results in increased expression of TRUB1 mRNA (PMID 39836092)
- [[sodium arsenite results in increased abundance of Arsenic] co-treated with [manganese chloride results in increased abundance of the compound]] results in increased expression of TSN mRNA (PMID 39836092)
- [[sodium arsenite results in increased abundance of Arsenic] co-treated with [manganese chloride results in increased abundance of the compound]] results in increased expression of TSNAX mRNA (PMID 39836092)
- [[sodium arsenite results in increased abundance of Arsenic] co-treated with [manganese chloride results in increased abundance of the compound]] results in decreased expression of TSPAN4 mRNA (PMID 39836092)
- [manganese chloride results in increased abundance of the compound] which results in increased expression of TSPYL4 mRNA (PMID 39836092)
- [[sodium arsenite results in increased abundance of Arsenic] co-treated with [manganese chloride results in increased abundance of the compound]] results in increased expression of TSPYL4 mRNA (PMID 39836092)
- [[sodium arsenite results in increased abundance of Arsenic] co-treated with [manganese chloride results in increased abundance of the compound]] results in increased expression of TSR2 mRNA (PMID 39836092)
- [[sodium arsenite results in increased abundance of Arsenic] co-treated with [manganese chloride results in increased abundance of the compound]] results in increased expression of TTC1 mRNA (PMID 39836092)
- [[sodium arsenite results in increased abundance of Arsenic] co-treated with [manganese chloride results in increased abundance of the compound]] results in decreased expression of TTC12 mRNA (PMID 39836092)
- [[sodium arsenite results in increased abundance of Arsenic] co-treated with [manganese chloride results in increased abundance of the compound]] results in decreased expression of TTC13 mRNA (PMID 39836092)
- [manganese chloride results in increased abundance of the compound] which results in increased expression of TTC19 mRNA (PMID 39836092)
- [manganese chloride results in increased abundance of the compound] which results in increased expression of TTC21B mRNA (PMID 39836092)
- [manganese chloride results in increased abundance of the compound] which results in decreased expression of TTC28 mRNA (PMID 39836092)
- [[sodium arsenite results in increased abundance of Arsenic] co-treated with [manganese chloride results in increased abundance of the compound]] results in decreased expression of TTC3 mRNA (PMID 39836092)
- [[sodium arsenite results in increased abundance of Arsenic] co-treated with [manganese chloride results in increased abundance of the compound]] results in decreased expression of TTC31 mRNA (PMID 39836092)
- [manganese chloride results in increased abundance of the compound] which results in increased expression of TTC33 mRNA (PMID 39836092)
- [[sodium arsenite results in increased abundance of Arsenic] co-treated with [manganese chloride results in increased abundance of the compound]] results in increased expression of TTC33 mRNA (PMID 39836092)
- [manganese chloride results in increased abundance of the compound] which results in increased expression of TTC39B mRNA (PMID 39836092)
- [manganese chloride results in increased abundance of the compound] which results in increased expression of TTC9C mRNA (PMID 39836092)
- [[sodium arsenite results in increased abundance of Arsenic] co-treated with [manganese chloride results in increased abundance of the compound]] results in increased expression of TTC9C mRNA (PMID 39836092)
- [manganese chloride results in increased abundance of the compound] which results in decreased expression of TTF2 mRNA (PMID 39836092)
- [[sodium arsenite results in increased abundance of Arsenic] co-treated with [manganese chloride results in increased abundance of the compound]] results in increased expression of TTLL11 mRNA (PMID 39836092)
- [[sodium arsenite results in increased abundance of Arsenic] co-treated with [manganese chloride results in increased abundance of the compound]] results in increased expression of TTLL12 mRNA (PMID 39836092)
- [[sodium arsenite results in increased abundance of Arsenic] co-treated with [manganese chloride results in increased abundance of the compound]] results in decreased expression of TTYH3 mRNA (PMID 39836092)
- [manganese chloride results in increased abundance of the compound] which results in increased expression of TUBA3E mRNA (PMID 39836092)
- [manganese chloride results in increased abundance of the compound] which results in increased expression of TUBB8 mRNA (PMID 39836092)
- [[sodium arsenite results in increased abundance of Arsenic] co-treated with [manganese chloride results in increased abundance of the compound]] results in decreased expression of TUBD1 mRNA (PMID 39836092)
- [[sodium arsenite results in increased abundance of Arsenic] co-treated with [manganese chloride results in increased abundance of the compound]] results in decreased expression of TUBG1 mRNA (PMID 39836092)
- [manganese chloride results in increased abundance of the compound] which results in decreased expression of TUBGCP4 mRNA (PMID 39836092)
- [manganese chloride results in increased abundance of the compound] which results in decreased expression of TUBGCP5 mRNA (PMID 39836092)
- [[sodium arsenite results in increased abundance of Arsenic] co-treated with [manganese chloride results in increased abundance of the compound]] results in decreased expression of TUBGCP5 mRNA (PMID 39836092)
- [[sodium arsenite results in increased abundance of Arsenic] co-treated with [manganese chloride results in increased abundance of the compound]] results in increased expression of TUFT1 mRNA (PMID 39836092)
- [[sodium arsenite results in increased abundance of Arsenic] co-treated with [manganese chloride results in increased abundance of the compound]] results in decreased expression of TULP3 mRNA (PMID 39836092)
- [[sodium arsenite results in increased abundance of Arsenic] co-treated with [manganese chloride results in increased abundance of the compound]] results in decreased expression of TUT4 mRNA (PMID 39836092)
- [[sodium arsenite results in increased abundance of Arsenic] co-treated with [manganese chloride results in increased abundance of the compound]] results in decreased expression of TWIST1 mRNA (PMID 39836092)
- [[sodium arsenite results in increased abundance of Arsenic] co-treated with [manganese chloride results in increased abundance of the compound]] results in increased expression of TXLNG mRNA (PMID 39836092)
- [[sodium arsenite results in increased abundance of Arsenic] co-treated with [manganese chloride results in increased abundance of the compound]] results in increased expression of TXN mRNA (PMID 39836092)
- [manganese chloride results in increased abundance of the compound] which results in increased expression of TXNDC15 mRNA (PMID 39836092)
- [[sodium arsenite results in increased abundance of Arsenic] co-treated with [manganese chloride results in increased abundance of the compound]] results in increased expression of TXNDC15 mRNA (PMID 39836092)
- [[sodium arsenite results in increased abundance of Arsenic] co-treated with [manganese chloride results in increased abundance of the compound]] results in increased expression of TXNDC9 mRNA (PMID 39836092)
- [manganese chloride results in increased abundance of the compound] which results in increased expression of TXNIP mRNA (PMID 39836092)
- [[sodium arsenite results in increased abundance of Arsenic] co-treated with [manganese chloride results in increased abundance of the compound]] results in increased expression of TXNL1 mRNA (PMID 39836092)
- [[sodium arsenite results in increased abundance of Arsenic] co-treated with [manganese chloride results in increased abundance of the compound]] results in increased expression of TXNRD1 mRNA (PMID 39836092)
- [[sodium arsenite results in increased abundance of Arsenic] co-treated with [manganese chloride results in increased abundance of the compound]] results in decreased expression of TYMS mRNA (PMID 39836092)
- [[sodium arsenite results in increased abundance of Arsenic] co-treated with [manganese chloride results in increased abundance of the compound]] results in increased expression of TYW5 mRNA (PMID 39836092)
- [manganese chloride results in increased abundance of the compound] which results in decreased expression of U2AF2 mRNA (PMID 39836092)
- [[sodium arsenite results in increased abundance of Arsenic] co-treated with [manganese chloride results in increased abundance of the compound]] results in decreased expression of UACA mRNA (PMID 39836092)
- [[sodium arsenite results in increased abundance of Arsenic] co-treated with [manganese chloride results in increased abundance of the compound]] results in increased expression of UBA6 mRNA (PMID 39836092)
- [manganese chloride results in increased abundance of the compound] which results in increased expression of UBALD2 mRNA (PMID 39836092)
- [[sodium arsenite results in increased abundance of Arsenic] co-treated with [manganese chloride results in increased abundance of the compound]] results in increased expression of UBALD2 mRNA (PMID 39836092)
- [[sodium arsenite results in increased abundance of Arsenic] co-treated with [manganese chloride results in increased abundance of the compound]] results in increased expression of UBASH3B mRNA (PMID 39836092)
- [manganese chloride results in increased abundance of the compound] which results in decreased expression of UBE2D2 mRNA (PMID 39836092)
- [[sodium arsenite results in increased abundance of Arsenic] co-treated with [manganese chloride results in increased abundance of the compound]] results in increased expression of UBE2L6 mRNA (PMID 39836092)
- [manganese chloride results in increased abundance of the compound] which results in decreased expression of UBE2N mRNA (PMID 39836092)
- [[sodium arsenite results in increased abundance of Arsenic] co-treated with [manganese chloride results in increased abundance of the compound]] results in increased expression of UBE2O mRNA (PMID 39836092)
- [[sodium arsenite results in increased abundance of Arsenic] co-treated with [manganese chloride results in increased abundance of the compound]] results in increased expression of UBE2S mRNA (PMID 39836092)
- [[sodium arsenite results in increased abundance of Arsenic] co-treated with [manganese chloride results in increased abundance of the compound]] results in increased expression of UBE3A mRNA (PMID 39836092)
- [[sodium arsenite results in increased abundance of Arsenic] co-treated with [manganese chloride results in increased abundance of the compound]] results in increased expression of UBIAD1 mRNA (PMID 39836092)
- [[sodium arsenite results in increased abundance of Arsenic] co-treated with [manganese chloride results in increased abundance of the compound]] results in increased expression of UBQLN1 mRNA (PMID 39836092)
- [manganese chloride results in increased abundance of the compound] which results in increased expression of UBR2 mRNA (PMID 39836092)
- [[sodium arsenite results in increased abundance of Arsenic] co-treated with [manganese chloride results in increased abundance of the compound]] results in increased expression of UBR3 mRNA (PMID 39836092)
- [manganese chloride results in increased abundance of the compound] which results in decreased expression of UBR4 mRNA (PMID 39836092)
- [[sodium arsenite results in increased abundance of Arsenic] co-treated with [manganese chloride results in increased abundance of the compound]] results in decreased expression of UBTD2 mRNA (PMID 39836092)
- [[sodium arsenite results in increased abundance of Arsenic] co-treated with [manganese chloride results in increased abundance of the compound]] results in increased expression of UBXN1 mRNA (PMID 39836092)
- [manganese chloride results in increased abundance of the compound] which results in decreased expression of UBXN6 mRNA (PMID 39836092)
- [[sodium arsenite results in increased abundance of Arsenic] co-treated with [manganese chloride results in increased abundance of the compound]] results in increased expression of UCHL1 mRNA (PMID 39836092)
- [manganese chloride results in increased abundance of the compound] which results in decreased expression of UCK1 mRNA (PMID 39836092)
- [[sodium arsenite results in increased abundance of Arsenic] co-treated with [manganese chloride results in increased abundance of the compound]] results in decreased expression of UCK1 mRNA (PMID 39836092)
- [[sodium arsenite results in increased abundance of Arsenic] co-treated with [manganese chloride results in increased abundance of the compound]] results in increased expression of UFL1 mRNA (PMID 39836092)
- [[sodium arsenite results in increased abundance of Arsenic] co-treated with [manganese chloride results in increased abundance of the compound]] results in increased expression of UFM1 mRNA (PMID 39836092)
- [[sodium arsenite results in increased abundance of Arsenic] co-treated with [manganese chloride results in increased abundance of the compound]] results in decreased expression of UGCG mRNA (PMID 39836092)
- [manganese chloride results in increased abundance of the compound] which results in increased expression of ULBP3 mRNA (PMID 39836092)
- [[sodium arsenite results in increased abundance of Arsenic] co-treated with [manganese chloride results in increased abundance of the compound]] results in increased expression of ULBP3 mRNA (PMID 39836092)
- [manganese chloride results in increased abundance of the compound] which results in decreased expression of ULK4 mRNA (PMID 39836092)
- [[sodium arsenite results in increased abundance of Arsenic] co-treated with [manganese chloride results in increased abundance of the compound]] results in increased expression of UMPS mRNA (PMID 39836092)
- [manganese chloride results in increased abundance of the compound] which results in decreased expression of UNC93B1 mRNA (PMID 39836092)
- [[sodium arsenite results in increased abundance of Arsenic] co-treated with [manganese chloride results in increased abundance of the compound]] results in decreased expression of UNK mRNA (PMID 39836092)
- [[sodium arsenite results in increased abundance of Arsenic] co-treated with [manganese chloride results in increased abundance of the compound]] results in increased expression of UNKL mRNA (PMID 39836092)
- [manganese chloride results in increased abundance of the compound] which results in decreased expression of UQCRC1 mRNA (PMID 39836092)
- [[sodium arsenite results in increased abundance of Arsenic] co-treated with [manganese chloride results in increased abundance of the compound]] results in decreased expression of UQCRC1 mRNA (PMID 39836092)
- [[sodium arsenite results in increased abundance of Arsenic] co-treated with [manganese chloride results in increased abundance of the compound]] results in decreased expression of UROS mRNA (PMID 39836092)
- [[sodium arsenite results in increased abundance of Arsenic] co-treated with [manganese chloride results in increased abundance of the compound]] results in increased expression of USE1 mRNA (PMID 39836092)
- [[sodium arsenite results in increased abundance of Arsenic] co-treated with [manganese chloride results in increased abundance of the compound]] results in increased expression of USP14 mRNA (PMID 39836092)
- [manganese chloride results in increased abundance of the compound] which results in decreased expression of USP24 mRNA (PMID 39836092)
- [[sodium arsenite results in increased abundance of Arsenic] co-treated with [manganese chloride results in increased abundance of the compound]] results in decreased expression of USP24 mRNA (PMID 39836092)
- [manganese chloride results in increased abundance of the compound] which results in decreased expression of USP30 mRNA (PMID 39836092)
- [manganese chloride results in increased abundance of the compound] which results in decreased expression of USP31 mRNA (PMID 39836092)
- [manganese chloride results in increased abundance of the compound] which results in decreased expression of USP34 mRNA (PMID 39836092)
- [[sodium arsenite results in increased abundance of Arsenic] co-treated with [manganese chloride results in increased abundance of the compound]] results in decreased expression of USP34 mRNA (PMID 39836092)
- [[sodium arsenite results in increased abundance of Arsenic] co-treated with [manganese chloride results in increased abundance of the compound]] results in increased expression of USP38 mRNA (PMID 39836092)
- [manganese chloride results in increased abundance of the compound] which results in decreased expression of USP9X mRNA (PMID 39836092)
- [manganese chloride results in increased abundance of the compound] which results in increased expression of USPL1 mRNA (PMID 39836092)
- [[sodium arsenite results in increased abundance of Arsenic] co-treated with [manganese chloride results in increased abundance of the compound]] results in increased expression of USPL1 mRNA (PMID 39836092)
- [[sodium arsenite results in increased abundance of Arsenic] co-treated with [manganese chloride results in increased abundance of the compound]] results in increased expression of UTP11 mRNA (PMID 39836092)
- [manganese chloride results in increased abundance of the compound] which results in increased expression of UTP14A mRNA (PMID 39836092)
- [[sodium arsenite results in increased abundance of Arsenic] co-treated with [manganese chloride results in increased abundance of the compound]] results in increased expression of UTP14A mRNA (PMID 39836092)
- [[sodium arsenite results in increased abundance of Arsenic] co-treated with [manganese chloride results in increased abundance of the compound]] results in increased expression of UTP15 mRNA (PMID 39836092)
- [[sodium arsenite results in increased abundance of Arsenic] co-treated with [manganese chloride results in increased abundance of the compound]] results in increased expression of UTP20 mRNA (PMID 39836092)
- [[sodium arsenite results in increased abundance of Arsenic] co-treated with [manganese chloride results in increased abundance of the compound]] results in increased expression of UTP25 mRNA (PMID 39836092)
- [[sodium arsenite results in increased abundance of Arsenic] co-treated with [manganese chloride results in increased abundance of the compound]] results in increased expression of UTP3 mRNA (PMID 39836092)
- [manganese chloride results in increased abundance of the compound] which results in increased expression of UTP6 mRNA (PMID 39836092)
- [[sodium arsenite results in increased abundance of Arsenic] co-treated with [manganese chloride results in increased abundance of the compound]] results in increased expression of UTP6 mRNA (PMID 39836092)
- [manganese chloride results in increased abundance of the compound] which results in decreased expression of UTRN mRNA (PMID 39836092)
- [[sodium arsenite results in increased abundance of Arsenic] co-treated with [manganese chloride results in increased abundance of the compound]] results in decreased expression of UTRN mRNA (PMID 39836092)
- [[sodium arsenite results in increased abundance of Arsenic] co-treated with [manganese chloride results in increased abundance of the compound]] results in increased expression of UVRAG mRNA (PMID 39836092)
- [[sodium arsenite results in increased abundance of Arsenic] co-treated with [manganese chloride results in increased abundance of the compound]] results in decreased expression of VAMP1 mRNA (PMID 39836092)
- [manganese chloride results in increased abundance of the compound] which results in increased expression of VAMP4 mRNA (PMID 39836092)
- [manganese chloride results in increased abundance of the compound] which results in increased expression of VANGL2 mRNA (PMID 39836092)
- [[sodium arsenite results in increased abundance of Arsenic] co-treated with [manganese chloride results in increased abundance of the compound]] results in increased expression of VANGL2 mRNA (PMID 39836092)
- [manganese chloride results in increased abundance of the compound] which results in decreased expression of VAPB mRNA (PMID 39836092)
- [[sodium arsenite results in increased abundance of Arsenic] co-treated with [manganese chloride results in increased abundance of the compound]] results in decreased expression of VAPB mRNA (PMID 39836092)
- [[sodium arsenite results in increased abundance of Arsenic] co-treated with [manganese chloride results in increased abundance of the compound]] results in decreased expression of VASH1 mRNA (PMID 39836092)
- [[sodium arsenite results in increased abundance of Arsenic] co-treated with [manganese chloride results in increased abundance of the compound]] results in increased expression of VAV1 mRNA (PMID 39836092)
- [[sodium arsenite results in increased abundance of Arsenic] co-treated with [manganese chloride results in increased abundance of the compound]] results in increased expression of VEGFA mRNA (PMID 39836092)
- [manganese chloride results in increased abundance of the compound] which results in increased expression of VEGFB mRNA (PMID 39836092)
- [[sodium arsenite results in increased abundance of Arsenic] co-treated with [manganese chloride results in increased abundance of the compound]] results in increased expression of VEGFB mRNA (PMID 39836092)
- [[sodium arsenite results in increased abundance of Arsenic] co-treated with [manganese chloride results in increased abundance of the compound]] results in increased expression of VEGFC mRNA (PMID 39836092)
- [[sodium arsenite results in increased abundance of Arsenic] co-treated with [manganese chloride results in increased abundance of the compound]] results in increased expression of VGLL4 mRNA (PMID 39836092)
- [[sodium arsenite results in increased abundance of Arsenic] co-treated with [manganese chloride results in increased abundance of the compound]] results in decreased expression of VKORC1 mRNA (PMID 39836092)
- [manganese chloride results in increased abundance of the compound] which results in increased expression of VKORC1L1 mRNA (PMID 39836092)

Compound: Manganese (MeSH D008345)
